Regulon: XylR regulon
Species: Rhizobium sp. NGR234
Database: RegPrecise 3
Biological process: Xylose utilization
Effector: Xylose
Regulator family: ROK
Regulator locus tag: NGR_c24210
Regulog: XylR - Rhizobiales
Regulator type: Transcription factor
Regulation mode: repressor
Size: 1 genes in 1 operons
Method: comparative genomics reconstruction; positions are relative to the first gene's start codon

Regulated operons:
Operon xylF
  Site: ATTTTCTCGACTGTCGAGAAAAA at -126 (score 5.5)
  xylF (NGR_c24220): Xylose ABC transporter, periplasmic xylose-binding protein XylF
